Possible Homo sapiens genes, matched automatically to the figure's text: BDNF, MTOR, TRPM7, TRPC1, TRPC4, TRPC5, TRPV4, TRPC7, PI3, CPZ, TRPV1
Possible Mus musculus genes, matched automatically to the figure's text: Bdnf, Mtor, Trpm7, Trpc1, Trpc4, Trpc5, Trpv4, Trpc7, da, Cpz, Pd, Trpv1

Caption: Schematic of the molecular mechanism of TRP channel-mediated pathogenesis of neurological disorders: (A) Alzheimer’s disease, (B) Parkinson’s disease, (C) Huntington’s disease, (D) Amyotrophic lateral sclerosis, and (E) epilepsy. In the figure, red arrows represent increase or up-regulation; green arrows, decrease or down-regulation; red thick bar, inhibition of the signaling pathway; and black arrows, activation of the signaling pathway. Ion channels involved in each of the neurological disorders and their transporting ions, channel agonists, and antagonists are also shown in the figure. Abbreviations: BDNF, brain-derived neurotrophic factor; ROS, reactive oxygen species; Aβ, beta-amyloid; PPAR, peroxisome proliferator-activated receptor gamma; AMPK, 5′ adenosine monophosphate-activated protein kinase; mTOR, mechanistic target of rapamycin; NMDAR, N-methyl-D-aspartate receptor; NAADP, Nicotinic acid adenine dinucleotide phosphate; PI(3,4)P2, phosphatidylinositol (3,4)-bisphosphate; PD, Parkinson’s disease; ER, endoplasmic reticulum; GABA, gamma-aminobutyric acid; DA, dopamine; ALS/FTD, amyotrophic lateral sclerosis patients with frontotemporal dementia; L-BMAA, L-beta-methylamino-L-alanine; IL, interleukin; TNF-α, tumor necrosis factor alpha; CPZ, capsazepine; IRTX, 5′-Iodoresiniferatoxin; KA, kainic acid; pPKCα, phospho-protein kinase C alpha; pERK1/2, phospho-extracellular signal-regulated kinase 1/2.
Paper: Functional Importance of Transient Receptor Potential (TRP) Channels in Neurological Disorders. Kihwan Lee, et al. Front Cell Dev Biol. 2021;9:611773. PMC7969799, F1
Pathway figure: The molecular mechanism of TRP channel-mediated pathogenesis of neurological disorders: (A) Alzheimer’s disease, (B) Parkinson’s disease, (C) Huntington’s disease, (D) Amyotrophic lateral sclerosis, and (E) epilepsy
